Pathway figure: Proposed mechanism of the transformation of azaspirene 2 into synerazol 1 catalyzed by PsoE and PsoF from the pseurotin biosynthetic pathway
Paper: Oxidative Trans-to-Cis Isomerization of Olefin in Polyketide Biosynthesis. Tsuyoshi Yamamoto, et al. Angew Chem Int Ed Engl. ;55(21):6207-6210. PMC5089960, Scheme 1
